Reaction: H2O + 5-Chloro-2-hydroxy-2,4-pentadienoate <-> 5-Chloro-4-hydroxy-2-oxopentanoate (SABIO-RK)
MetaNetX Reaction: MNXR131633

Burkholderia xenovorans LB400: 2-oxopent-4-enoate hydratase (EC 4.2.1.80), mhpD (Q13VU0). Source: Determination of the metal ion dependence and substrate specificity of a hydratase involved in the degradation pathway of biphenyl/chlorobiphenyl (PMID 15691330).
  - 5-Chloro-2-hydroxy-2,4-pentadienoate + H2O => 5-Chloro-4-hydroxy-2-oxopentanoate; cofactor Mg2+; rate law Michaelis-Menten; recombinant; pH 6, 25 °C; concentration(Mg2+) 0.003 M, concentration(5-Chloro-2-hydroxy-2,4-pentadienoate) 4.5e-06 to 0.000225 M, kcat 7.7 ± 0.3 s^-1, Km(5-Chloro-2-hydroxy-2,4-pentadienoate) 4.59e-05 ± 4.5e-06 M, kcat/Km(5-Chloro-2-hydroxy-2,4-pentadienoate) 1.7e+05 ± 2e+04 M^-1 s^-1